# 2,3-diketo-L-gulonate-binding periplasmic protein yiaO (yiaO, b3579, UniProt P37676); also called 2,3-DKG-binding protein, Extracytoplasmic solute receptor protein yiaO

Organism: Escherichia coli K-12 MG1655
Location: Periplasm
General function: Involved in transport
Specific function: Part of the tripartite ATP-independent periplasmic (TRAP) transport system yiaMNO involved in the uptake of 2,3- diketo-L-gulonate. This protein specifically binds 2,3-diketo-L- gulonate. Is not able to bind either L-ascorbate or dehydroascorbate

## Metabolites
Hydrogen ion; L-Threo-2-pentulose

## Gene Ontology
Component: cell part; outer membrane-bounded periplasmic space; periplasmic space
Process: establishment of localization; transport

## References
PMID 9278503, PMID 16738553, PMID 14668138, PMID 15870475, PMID 8041620, PMID 16385129